# The Uncharacterized Protein of ~110 aas and 1 TMS (UF-1) Family (TC 9.B.431)

Transporter Classification Database family. Class 9: Incompletely Characterized Transport Systems; subclass 9.B: Putative transport proteins.

The Uncharacterized Protein of ~110 aas and 1 TMS (UF-1) Family

The proteins of this family are of ~100 - 124 aas in length and have 1 TMS. Although one is annotated as a gasdermin, the others are viral or bacterial or archaeal proteins of unknown function.